Pericyte: Myogenic transcriptional cascade
Organism: Homo sapiens
SIGNOR pathway: SIGNOR-PMTC

The gene regulatory network and transcription factor cascade that lead to activation, proliferation and differentiation of satellite cells. MYOD up-regulation after satellite cell activation induces MYOG mRNA transcription and PAX7 protein degradation, leading to the differentiation cascade.

Causal relations, from stimulus to outcome:
1. MEF2A (Myocyte-specific enhancer factor 2A) up-regulates the activity of MYOD1 by binding.
  Evidence (PMID 9418854; Homo sapiens, muscle, skeletal muscle): Myod-e protein heterodimers interact with mef2 proteins to synergistically activate myogenesis.
2. MEF2A increases the expression of MYF6 by transcriptional regulation.
  Evidence (PMID 7739551; Mus musculus): Myogenin and MEF2 function synergistically to activate the MRF4 promoter during myogenesis.
3. MEF2C (Myocyte-specific enhancer factor 2C) up-regulates Skeletal_muscle_differentiation (phenotype) (indirect).
  Evidence (PMID 10082551; Homo sapiens, muscle, skeletal muscle): During embryogenesis, the MEF2 genes are expressed throughout developing skeletal and cardiac muscle lineages, as well as in the nervous system (19, 42, 65, 68).MEF2C is the first member of the family to be expressed in developing muscle cell lineages, with transcripts appearing in precardiac cells by about embryonic day 7.75 and in skeletal muscle precursor cells within the myotome of the developing somites by embryonic day 8.5. Soon thereafter, the other MEF2 genes are expressed in overlapping patterns (19). After birth, the expression of MEF2A, -B, and -Dbecomes ubiquitous, whereas the expression of MEF2C becomes restricted to skeletal muscle, brain, and spleen
4. MEF2C up-regulates the activity of MYOD1 by binding.
  Evidence (PMID 9418854; Homo sapiens): Myod-e protein heterodimers interact with mef2 proteins to synergistically activate myogenesis.
5. MEF2C increases the expression of MYF6 by transcriptional regulation.
  Evidence (PMID 7739551; Mus musculus, C2C12 cell, myoblast): Myogenin and MEF2 function synergistically to activate the MRF4 promoter during myogenesis.
6. MEF2D (Myocyte-specific enhancer factor 2D) increases the expression of MYF6 by transcriptional regulation.
  Evidence (PMID 7739551; Mus musculus, C2C12 cell, myoblast): Myogenin and MEF2 function synergistically to activate the MRF4 promoter during myogenesis.
7. MYOD1 (Myoblast determination protein 1) up-regulates Skeletal_muscle_differentiation (phenotype) (indirect).
  Evidence (PMID 8288123; Homo sapiens): The myogenic regulators myod, myogenin, myf5, and mrf4 share -80% amino acid identity within a basic helix-loop-helix (bHLH) motif that mediates dimerization and dna binding. [...] myogenic bHLH proteins form heterodimers with ubiquitous bHLH proteins, known as e proteins, and activate the transcription of muscle-specific genes by binding to the e-box consensus sequence (canntg) in muscle gene promoters and enhancers.
8. MYOD1 up-regulates Differentiation (phenotype) (indirect).
  Evidence (PMID 16275751; Homo sapiens, skeletal muscle): Together, these results support the notion that Myf5 functions toward myoblast proliferation, whereas MyoD prepares myoblasts for efficient differentiation.
9. MYOD1 increases the expression of MYOG by transcriptional regulation.
  Evidence (PMID 12694204; skeletal muscle): We conclude that MyoD is the major MRF that binds to the E-box from the myogenin promoter during differentiation.
  Evidence (PMID 18676376; Homo sapiens): provide a novel transcriptional paradigm for the first steps of myogenesis, where a calcineurin/NFATc3 pathway regulates myogenin induction in cooperation with MyoD during myogenesis.
  Evidence (PMID 15870273; Homo sapiens, muscle): We observed that the homeodomain factor pbx1, which cooperates with myod to stimulate myogenin expression, is constitutively bound to the myogenin promoter in a swi/snf-independent manner, suggesting a two-step mechanism in which myod initially interacts indirectly with the myogenin promoter and attracts chromatin-remodeling enzymes, which then facilitate direct binding by myod and other regulatory proteins.
  Evidence (PMID 15870273; skeletal muscle): We suggest that the interaction between MyoD and Pbx is necessary to initially target MyoD to the myogenin promoter
10. MYF6 (Myogenic factor 6) up-regulates Skeletal_muscle_differentiation (phenotype) (indirect).
  Evidence (PMID 8288123; Homo sapiens): The myogenic regulators myod, myogenin, myf5, and mrf4 share -80% amino acid identity within a basic helix-loop--helix (bhlh) motif that mediates dimerization and dna binding. / myogenic bhlh proteins form heterodimers with ubiquitous bhlh proteins, known as e proteins, and activate the transcription of muscle-specific genes by binding to the e-box consensus sequence (canntg) in muscle gene promoters and enhancers.
11. MYF6 up-regulates the activity of Skeletal_muscle_differentiation (phenotype) (indirect).
  Evidence (PMID 7532173; skeletal muscle): Finally, MRF4 may be responsible for the final myogenic events of the fully differentiated myofiber
12. MYOG (Myogenin) increases the expression of MYF6 by transcriptional regulation.
  Evidence (PMID 7739551; skeletal muscle): [...] confirming that myogenin binds to the E1 and E2 E boxes located in close proximity to the MRF4 transcription start site.
13. MYOG up-regulates Skeletal_muscle_differentiation (phenotype) (indirect).
  Evidence (PMID 28163303; Homo sapiens, skeletal muscle): During early stages of myogenesis, CIITA binds directly to myogenin (MYOG) and inactivates it, preventing MYOG-mediated induction of myogenic genes that are required for muscle differentiation and function
  Evidence (PMID 8288123; Homo sapiens, muscle): The myogenic regulators myod, myogenin, myf5, and mrf4 share -80% amino acid identity within a basic helix-loop--helix (bhlh) motif that mediates dimerization and dna binding. / myogenic bhlh proteins form heterodimers with ubiquitous bhlh proteins, known as e proteins, and activate the transcription of muscle-specific genes by binding to the e-box consensus sequence (canntg) in muscle gene promoters and enancers.
14. MYOG up-regulates the activity of Skeletal_muscle_differentiation (phenotype) (indirect).
  Evidence (PMID 7532173; skeletal muscle): These results suggest that at least initially, the muscle-forming regions contained cells with myogenic potential, and that this potential is lost in the myogenin mutants as development proceeds.
15. MYOG up-regulates MYOG by transcriptional regulation; target in SWI/SNF complex.
  Evidence (PMID 17194702; Homo sapiens): Upon the expression of myogenin, myogenin, mef2d, and brg1 localize to the myogenin promoter to maintain myogenin expression./ Swi/snf chromatin-remodeling activity is required for myogenin expression in differentiated skeletal muscle
16. MYOG destabilizes PAX7 (indirect).
  Evidence (PMID 17548510; Mus musculus, C3H10T1/2 cell): Indeed, we observed a reduction in Pax7 protein levels upon ectopic myogenin expression in MM14 myoblasts, even under proliferation conditions
17. PAX7 (Paired box protein Pax-7) increases the expression of MYOD1 by transcriptional regulation (indirect).
  Evidence (PMID 18854138; Homo sapiens): Our cell-based assays and in vitro studies reveal a tight codependent partnership between foxo3 and pax3/7 to coordinately recruit rna polymerase ii and form a preinitiation complex (pic) to activate myod transcription in myoblasts.
18. PAX7 destabilizes MYOD1 (indirect).
  Evidence (PMID 17548510; Mus musculus): Previously, we showed that Pax7 overexpression in adult primary myoblasts down-regulates MyoD and prevents myogenin induction, inhibiting myogenesis. We show that Pax7 prevents muscle differentiation independently of its transcriptional activity, affecting MyoD function. [...] Pax7 expression affects MyoD protein stability
19. PAX7 down-regulates Skeletal_muscle_differentiation (phenotype) (indirect).
  Evidence (PMID 22493066; Homo sapiens, skeletal muscle, satellite cell): Constitutive Notch Activation Upregulates Pax7 and Promotes the Self-Renewal of Skeletal Muscle Satellite Cells
20. PAX7 down-regulates Differentiation (phenotype) (indirect).
  Evidence (PMID 15501225; skeletal muscle): We found that ectopic expression of Pax-7 prevented myogenic differentiation and the induction of myogenin protein.
21. PAX7 increases the expression of MYF5 by transcriptional regulation.
  Evidence (PMID 18066051): Together, these experiments indicate that Pax7 enforces satellite cell commitment by recruiting a HMT complex to Myf5, resulting in transcriptional activation.
  Evidence (PMID 29681515; Mus musculus): Carm1 specifically methylates Pax7 at multiple arginine residues in the N terminus of Pax7, facilitating the recruitment of the ASH2L:MLL1/2:WDR5:RBBP5 histone H3 lysine 4 (H3K4) methyltransferase complex to the proximal promoter of Myf5 resulting in permissive H3K4 tri-methylation (H3K4me3) of the surrounding chromatin
22. MYF5 (Myogenic factor 5) up-regulates Skeletal_muscle_differentiation (phenotype) (indirect).
  Evidence (PMID 8288123; Homo sapiens): The myogenic regulators myod, myogenin, myf5, and mrf4 share -80% amino acid identity within a basic helix-loop--helix (bhlh) motif that mediates dimerization and dna binding. / myogenic bhlh proteins form heterodimers with ubiquitous bhlh proteins, known as e proteins, and activate the transcription of muscle-specific genes by binding to the e-box consensus sequence (canntg) in muscle gene promoters and enhancers.
23. MYF5 up-regulates the activity of Proliferation (phenotype) (indirect).
  Evidence (PMID 17495111; skeletal muscle): In summary, the absence of Myf5 clearly reduced the initial expansion of satellite cell-derived transient amplifying cells and resulted in a shift of the ratio of satellite cell subpopulations but did not affect the specification and generation of specific subpopulations of satellite cell-derived cells such as reserve cells, amplifying cells, and differentiating mature myogenic cells.

Genes: MEF2A, MEF2C, MEF2D, MYF5, MYF6, MYOD1, MYOG, PAX7